A paradigm for statin-induced dysregulation of glucose metabolism
Incident diabetes and statins: the blemish of an undisputed heavy weight champion?. Eiman Jahangir, et al. Br J Clin Pharmacol. 2013 Apr;75(4):955-958. PMC3612713, F1

A paradigm for statin-induced dysregulation of glucose metabolism. (1) Intracellular arrival of glucose via glucose transporter (Glut 2 in beta cells) leads to phosphorylation by glucokinase and routing to the metabolic pathway. The resulting cascade of closure of ATP-dependent potassium channel, depolarization and calcium influx leads to insulin secretion; this process may be inhibited by statins [, ]. (2) Glucokinase is inhibited by abundance of plasma cholesterol [], and thus is conceivably affected by statin-induced inhibition of de novo cholesterol synthesis with increased uptake of plasma LDL. (3) Statin inhibition of HMG-CoA reductase suppresses synthesis of ubiquinone (CoQ10), an essential factor in the mitochondrial electron-transfer system, resulting in inhibition of insulin secretion due to reduced production of ATP. (4) Statin inhibition of HMG-CoA reductase suppresses the synthesis of isoprenoids, thus causing down regulation of Glut 4 expression on adipocyte cells leading to impaired glucose uptake. (5) The inhibition of HMG-CoA reductase causes upregulation of LDL receptors leading to enhanced uptake of LDL-cholesterol in an effort to replenish intracellular stores. However, the intracellular fate of plasma-derived LDL-cholesterol may be distinct from that of de novo synthesized cholesterol. (6) The oxidation of LDL-cholesterol may incite an inflammatory cascade that compromises the functional, e.g. insulin secretion apparatus, and ultimately structural integrity of the islet beta cells. (7) Furthermore, cytokine-induced over-production of nitric oxide (NO) has been shown to induce beta cell apoptosis via the activation of calpain, a calcium-dependent protease []. ATP, adenosine triphosphate; CHOL, cholesterol (de novo synthesized); Glut2, glucose transporter 2; Glut4, glucose transporter 4; HMG-CoA, 3-hydroxy-methylglutaryl coenzyme A; LDL, low density lipoprotein; LDL-C, low density lipoprotein cholesterol (plasma-derived); LDL-R, LDL receptor; OxLDL, oxidized LDL; NO, nitric oxide

Possible Homo sapiens genes, matched automatically to the figure's text: LRP1
